SEMA3E (Homo sapiens): relations recorded in Comparative Toxicogenomics Database
Gene-to-gene relations here were derived automatically, often by joining two papers through a shared chemical. They need not mean that one gene acts on the other.

SEMA3E has its expression controlled by NOG [PMID 27188386]; PPARA [PMID 19710929]; TGFB1 [PMID 30165855].
SEMA3E is affected by 17beta-estradiol [PMID 30165855]; 2,3,7,8-tetrachlorodibenzodioxine [PMID 11007951, 19770486]; 3-Nitrobenzanthrone [PMID 34036453]; Aflatoxin B2 alpha [PMID 30157460]; CGP 52608 [PMID 28238834]; N-methyl-4-phenylpyridinium [PMID 24810058]; S-(1,2-dichlorovinyl)-L-cysteine [PMID 35811015]; Zinc deficiency [PMID 22171008]; aflatoxin B1 [PMID 27153756, 30157460]; aristolochic acid A [PMID 33212167]; belinostat [PMID 26272509, 27188386]; benzo[a]pyrene [PMID 27901495, 30157460]; benzo[e]pyrene [PMID 30157460]; cisplatin [PMID 27392435]; crocidolite asbestos [PMID 29523930]; cyclosporin A [PMID 20106945]; dorsomorphin [PMID 27188386]; doxorubicin [PMID 30031762]; entinostat [PMID 26272509, 27188386]; folic acid [PMID 21867686]; lipopolysaccharide [PMID 35811015]; mercury dibromide [PMID 26272509, 27188386]; methapyrilene [PMID 30157460]; nickel atom [PMID 24768652, 25583101]; panobinostat [PMID 26272509, 27188386].
SEMA3E is affected by paracetamol [PMID 29067470, 33387578]; phenobarbital [PMID 19159669]; phenylmercury acetate [PMID 26272509, 27188386]; pirinixic acid [PMID 19710929]; sodium arsenite [PMID 17879257, 28589171]; sunitinib [PMID 31533062]; temozolomide [PMID 31758290]; trichostatin A [PMID 24935251, 26272509, 27188386]; triclosan [PMID 30510588]; valproic acid [PMID 23179753, 24383497, 24935251, 25979313, 26272509, 27188386 and 1 more]; vorinostat [PMID 26272509, 27188386].
SEMA3E is in a complex with RORA.